Relations of Homo sapiens GLUD1 in PathBank, through Pathway Commons
Pathway Commons derived these pairs by rule from the database's reactions. Any PMIDs belong to those reactions, and may not test the pair.

GLUD1 catalyses a step that follows the step catalysed by AADAT; AASS; ECHS1; HADH; HADHA; HADHB; HSD17B10; MDH2.
GLUD1 catalyses a step that precedes the step catalysed by AADAT; AASS; TMLHE.